Ortholog: heterogeneous nuclear ribonucleoprotein A/B/D
KEGG ortholog K13044
Symbol: HNRNPABD

## Diseases
Limb-girdle muscular dystrophy (H00593)

## Functional classification
KEGG Orthology (KO) > Brite Hierarchies > Protein families: genetic information processing > Spliceosome
Spliceosome > Other splicing related proteins > Spliceosome associated proteins (SAPs) > hnRNP proteins

## Genes in model organisms
Homo sapiens (human): HNRNPAB, HNRNPD, HNRNPDL
Mus musculus (house mouse): Hnrnpd, Hnrnpab, Hnrnpdl
Rattus norvegicus (rat): Hnrnpdl, Hnrnpd, Hnrnpab
Danio rerio (zebrafish): hnrnpaba, hnrnpabb, hnrnpdl, hnrnpd

## References
Nagata T et al. Structure and interactions with RNA of the N-terminal UUAG-specific RNA-binding domain of hnRNP D0. J Mol Biol 287:221-37 (1999) doi:10.1006/jmbi.1999.2616
